Organism: Brucella suis biovar 1 (strain 1330)

Sub-pathway: GMP from guanine
Step 1 of 1: Xanthine-guanine phosphoribosyltransferase, gene gpt (BR1046), UniProt Q8G0P3, EC 2.4.2.-, 2.4.2.22
  guanine + 5-phospho-alpha-D-ribose 1-diphosphate => GMP + diphosphate [RHEA:25424]
  xanthine + 5-phospho-alpha-D-ribose 1-diphosphate => XMP + diphosphate [RHEA:10800]
  hypoxanthine + 5-phospho-alpha-D-ribose 1-diphosphate => IMP + diphosphate [RHEA:17973]
  Cofactors: Mg(2+)
  Location: Cell inner membrane; Peripheral membrane protein
  Function: Purine salvage pathway enzyme that catalyzes the transfer of the ribosyl-5-phosphate group from 5-phospho-alpha-D-ribose 1-diphosphate (PRPP) to the N9 position of the 6-oxopurines guanine and xanthine to form the corresponding ribonucleotides GMP (guanosine 5'-monophosphate) and XMP (xanthosine 5'-monophosphate), with the release of PPi. To a lesser extent, also acts on hypoxanthine.
  Evidence for the pathway: by sequence model

Pathway: GMP biosynthesis via salvage pathway (purine metabolism) in Brucella suis biovar 1 (strain 1330).
